Organism: Staphylococcus saprophyticus subsp. saprophyticus ATCC 15305
Source: RegPrecise 3
Regulator type: RNA regulatory element
Size: 1 genes in 1 operons
Method: comparative genomics reconstruction; positions are relative to the first gene's start codon

Regulated operons:
- ykoY. Element: CTCAGTTGTCAGAGG... at -314 (score 58). Genes: ykoY (SSP1764): Membrane protein TerC, possibly involved in tellurium resistance.

Regulon: yybP-ykoY regulon
Regulator family: RF00080
Regulog: yybP-ykoY - Staphylococcaceae
